2-Nitrobenzoate Degradation

ModelSEED biochemistry holds 15 reactions in this class.

Broader classes: Nitrobenzoate Degradation; Nitroaromatic Compound Degradation; Aromatic Compound Degradation; Degradation/Utilization/Assimilation

Pathways whose reactions all fall in this class (4):
- 2-amino-3-carboxymuconate semialdehyde degradation to 2-hydroxypentadienoate (6 reactions)
- 2-nitrobenzoate degradation I (9 reactions)
- 2-nitrobenzoate degradation II (7 reactions)
- anthranilate degradation I (aerobic) (3 reactions)